EC 3.5.2.6: beta-lactamase (BRENDA) (part 26 of 44)
Reaction: A beta-lactam + H2O = a substituted beta-amino acid

kcat:
- no hydrolysis detected with enzyme concentrations up to 4 microM for temocillin, cefepime, imipenem, and aztreonam; Pectobacterium carotovorum [Stoczko 2008]
- 0.0002 s-1 for cefotaxime (above, wild-type, 30°C, pH 6.5); Aeromonas hydrophila [Bebrone 2008]
- 0.0002 s-1 for nitrocefin (D120T mutant, 30°C, pH 6.5); Aeromonas hydrophila [Bebrone 2008]
- 0.00024 s-1 for Imipenem (in 0.01 M phosphate buffer (pH 7.0), at 25°C); Kluyvera ascorbata [Rodriguez 2007]
- 0.00033 s-1 for doripenem (pH 6.5, 22°C, recombinant enzyme); Mycobacterium tuberculosis [Hazra 2014]
- 0.00033 s-1 for ertapenem (pH 6.5, 22°C, recombinant enzyme); Mycobacterium tuberculosis [Hazra 2014]
- 0.00043 s-1 for cefoxitin (in 0.01 M phosphate buffer (pH 7.0), at 25°C); Kluyvera ascorbata [Rodriguez 2007]
- 0.0005 s-1 for tebipenem (pH 6.5, 22°C, recombinant enzyme); Mycobacterium tuberculosis [Hazra 2014]
- 0.0006 s-1 for cefotaxime (K226Q mutant, 30°C, pH 6.5); Aeromonas hydrophila [Bebrone 2008]
- 0.001 s-1 for cefotaxime (K224Q mutant, 30°C, pH 6.5); Aeromonas hydrophila [Bebrone 2008]
- 0.0013 s-1 for meropenem (in 100 mM MES (pH 6.4)); Mycobacterium tuberculosis [Hugonnet 2007]
- 0.0013 s-1 for meropenem (pH 6.5, 22°C, recombinant enzyme); Mycobacterium tuberculosis [Hazra 2014]
- 0.0015 s-1 for biapenem (D120A mutant, 30°C, pH 6.5); Aeromonas hydrophila [Bebrone 2008]
- 0.002 s-1 for cephaloridine (mutant enzyme W154G, 25°C, pH 7, in presence of 50 mM sodium bicarbonate); plasmid pGEM-T-easy [Baurin 2009]
- 0.002 s-1 for Imipenem (30°C, pH 7.0, plasmid-encoded, pBC3e, beta-lactamase CMY-1); Escherichia coli [Bauvois 2005]
- 0.0023 s-1 for cephalothin (mutant enzyme W154G, 25°C, pH 7, in presence of 1.1 mM sodium bicarbonate); plasmid pGEM-T-easy [Baurin 2009]
- 0.0024 s-1 for nitrocefin (D120A mutant, 30°C, pH 6.5); Aeromonas hydrophila [Bebrone 2008]
- 0.003 s-1 for cephalothin (mutant enzyme W154A, 25°C, pH 7, in presence of 1.1 mM sodium bicarbonate); plasmid pGEM-T-easy [Baurin 2009]
- 0.003 s-1 for cephalothin (mutant enzyme W154G, 25°C, pH 7, in presence of 50 mM sodium bicarbonate); plasmid pGEM-T-easy [Baurin 2009]
- 0.003 s-1 for Imipenem (in 50 mM phosphate buffer (pH 7.0), at 30°C); Escherichia coli [Ishii 2007]
- 0.003 s-1 for nitrocefin (H263A mutant, 30°C, pH 6.5); Aeromonas hydrophila [Bebrone 2008]
- 0.0035 s-1 for cephaloridine (mutant enzyme D120A, 1 mM Zn(NO3)2 added); Serratia marcescens [Yamaguchi 2005]
- 0.0036 s-1 for cephaloridine (mutant enzyme W154G, 25°C, pH 7, in presence of 1.1 mM sodium bicarbonate); plasmid pGEM-T-easy [Baurin 2009]
- 0.004 s-1 for benzylpenicillin (K226Q mutant, 30°C, pH 6.5); Aeromonas hydrophila [Bebrone 2008]
- 0.004 s-1 for benzylpenicillin (V67A mutant, 30°C, pH 6.5); Aeromonas hydrophila [Bebrone 2008]
- 0.004 s-1 for carbenicillin (at 30°C in 50mM sodium phosphate buffer (pH 7.0)); Enterobacter cloacae [Michaux 2008]
- 0.004 s-1 for cefotaxime (30°C, pH 7.0, plasmid-encoded, pBC4e, beta-lactamase CMY-2); Escherichia coli [Bauvois 2005]
- 0.004 s-1 for cephaloridine (mutant enzyme W154A, 25°C, pH 7, in presence of 1.1 mM sodium bicarbonate); plasmid pGEM-T-easy [Baurin 2009]
- 0.004 s-1 for cephalothin (30°C, pH 7.0); Acinetobacter baumannii [Heritier 2005]
- 0.004 s-1 for Cloxacillin (at 30°C in 50mM sodium phosphate buffer (pH 7.0)); Enterobacter cloacae [Michaux 2008]
- 0.004 s-1 for nitrocefin (V67D mutant, 30°C, pH 6.5); Aeromonas hydrophila [Bebrone 2008]
- 0.004 s-1 for nitrocefin (V67I mutant, 30°C, pH 6.5); Aeromonas hydrophila [Bebrone 2008]
- 0.005 s-1 for biapenem (above, H263A mutant, 30°C, pH 6.5); Aeromonas hydrophila [Bebrone 2008]
- 0.005 s-1 for nitrocefin (H118A mutant, 30°C, pH 6.5); Aeromonas hydrophila [Bebrone 2008]
- 0.005 s-1 for nitrocefin (V67A mutant, 30°C, pH 6.5); Aeromonas hydrophila [Bebrone 2008]
- 0.006 s-1 for cephaloridine (K226Q mutant, 30°C, pH 6.5); Aeromonas hydrophila [Bebrone 2008]
- 0.006 s-1 for cephaloridine (below, wild-type, 30°C, pH 6.5); Aeromonas hydrophila [Bebrone 2008]
- 0.006 s-1 for nitrocefin (H196A mutant, 30°C, pH 6.5); Aeromonas hydrophila [Bebrone 2008]
- 0.006 s-1 for nitrocefin (above, V67LFKHV mutant, 30°C, pH 6.5); Aeromonas hydrophila [Bebrone 2008]
- 0.00667 s-1 for cephalothin (beta-lactamase D); Staphylococcus aureus [Zygmunt 1992]
- 0.007 s-1 for benzylpenicillin (H118A mutant, 30°C, pH 6.5); Aeromonas hydrophila [Bebrone 2008]
- 0.007 s-1 for meropenem (in 50 mM phosphate buffer (pH 7.0), at 30°C); Escherichia coli [Ishii 2007]
- 0.007 s-1 for nitrocefin (K224Q mutant, 30°C, pH 6.5); Aeromonas hydrophila [Bebrone 2008]
- 0.0074 s-1 for benzylpenicillin (30°C, pH 7.0); Morganella morganii subsp. morganii [Power 2006]
- 0.008 s-1 for cefepime (30°C, pH 7.0); Morganella morganii subsp. morganii [Power 2006]
- 0.008 s-1 for cefepime (D66W mutant, pH 7.4, room temperature); Escherichia coli [Leonard 2008]
- 0.008 s-1 for nitrocefin (wild-type, 30°C, pH 6.5); Aeromonas hydrophila [Bebrone 2008]
- 0.008 s-1 for Oxacillin (at 30°C in 50mM sodium phosphate buffer (pH 7.0)); Enterobacter cloacae [Michaux 2008]
- 0.00833 s-1 for ceftazidime; Escherichia coli [Vakulenko 1999]
- 0.00833 s-1 for cefuroxime (beta-lactamase A); Staphylococcus aureus [Zygmunt 1992]
- 0.009 s-1 for Oxacillin (30°C, pH 7.0, plasmid-encoded, pBC3e, beta-lactamase CMY-1); Escherichia coli [Bauvois 2005]
- 0.0094 s-1 for cefepime (pH 7.0, 30°C); Aeromonas enteropelogenes [De Luca 2010]
- 0.01 s-1 for ampicillin (below, mutant D120C, pH 7.0, 25°C); Stenotrophomonas maltophilia [Garrity 2004]
- 0.01 s-1 for ampicillin (below, mutant D120S, pH 7.0, 25°C); Stenotrophomonas maltophilia [Garrity 2004]
- 0.01 s-1 for aztreonam (or below, pH 7.2, 25°C); Achromobacter sp. sallbros1 [El Salabi 2012]
- 0.01 s-1 for cefotaxime (30°C, pH 7.0, plasmid-encoded, pBC3e, beta-lactamase CMY-1); Escherichia coli [Bauvois 2005]
- 0.01 s-1 for cefoxitin (kcat less than 0.01/sec at 30°C in 100 mM sodium phosphate (pH 7)); Alkalihalobacillus clausii [Girlich 2007]
- 0.01 s-1 for ceftazidime (mutant AmpC-B2-S287N); Escherichia coli [Mammeri 2009]
- 0.01 s-1 for cephaloridine (above, H118A mutant, 30°C, pH 6.5); Aeromonas hydrophila [Bebrone 2008]
- 0.01 s-1 for meropenem (30°C, pH not specified in the publication); Acinetobacter bereziniae [Bonnin 2012]
- 0.01 s-1 for moxalactam (kcat less than 0.01/sec at 30°C in 100 mM sodium phosphate (pH 7)); Alkalihalobacillus clausii [Girlich 2007]
- 0.01 s-1 for nitrocefin (K226Q mutant, 30°C, pH 6.5); Aeromonas hydrophila [Bebrone 2008]
- 0.01 s-1 for penicillin G (below, mutant D120C, pH 7.0, 25°C); Stenotrophomonas maltophilia [Garrity 2004]
- 0.01 s-1 for penicillin G (below, mutant D120S, pH 7.0, 25°C); Stenotrophomonas maltophilia [Garrity 2004]
- 0.011 s-1 for Imipenem (30°C, pH 7.0, plasmid-encoded, pBC1e, beta-lactamase ACT-1); Escherichia coli [Bauvois 2005]
- 0.012 s-1 for cephalothin (mutant enzyme W154A, 25°C, pH 7, in presence of 50 mM sodium bicarbonate); plasmid pGEM-T-easy [Baurin 2009]
- 0.012 s-1 for Imipenem (30°C, pH 7.0, plasmid-encoded, pBC2e, beta-lactamase MIR-1); Escherichia coli [Bauvois 2005]
- 0.0126 s-1 for ampicillin (mutant enzyme W154G, 25°C, pH 7, in presence of 1.1 mM sodium bicarbonate); plasmid pGEM-T-easy [Baurin 2009]
- 0.014 s-1 for nitrocefin (pH 8.0, 30°C, recombinant wild-type enzyme); Mycolicibacterium smegmatis [Bansal 2017]
- 0.015 s-1 for cefotaxime (N116H/N220G/K224Q mutant, 30°C, pH 6.5); Aeromonas hydrophila [Bebrone 2008]
- 0.015 s-1 for cefotaxime (pH 7.0, 30°C); Aeromonas enteropelogenes [De Luca 2010]
- 0.015 s-1 for ceftazidime (beta-lactamases CTX-M-26); Klebsiella pneumoniae [Munday 2004]
- 0.015 s-1 for cephaloridine (mutant enzyme W154A, 25°C, pH 7, in presence of 50 mM sodium bicarbonate); plasmid pGEM-T-easy [Baurin 2009]
- 0.015 s-1 for nitrocefin (T157A mutant, 30°C, pH 6.5); Aeromonas hydrophila [Bebrone 2008]
- 0.015 s-1 for Oxacillin (30°C, pH 7.0, plasmid-encoded, pBC4e, beta-lactamase CMY-2); Escherichia coli [Bauvois 2005]
- 0.0167 s-1 for cephalothin (beta-lactamase A); Staphylococcus aureus [Zygmunt 1992]
- 0.017 s-1 for cefuroxime (30°C, pH 7.0, plasmid-encoded, pBC4e, beta-lactamase CMY-2); Escherichia coli [Bauvois 2005]
- 0.017 s-1 for moxalactam (pH 7.0, 25°C); Serratia fonticola [Fonseca 2011]
- 0.02 s-1 for cefuroxime (30°C, pH 7.0, plasmid-encoded, pBC3e, beta-lactamase CMY-1); Escherichia coli [Bauvois 2005]
- 0.02 s-1 for cefuroxime (wild-type, pH 7.0, 22°C); Bacillus licheniformis [Wong 2011]
- 0.02 s-1 for Imipenem (H263A mutant, 30°C, pH 6.5); Aeromonas hydrophila [Bebrone 2008]
- 0.022 s-1 for cephaloridine (mutant enzyme D120E, 1 mM Zn(NO3)2 added); Serratia marcescens [Yamaguchi 2005]
- 0.022 s-1 for Oxacillin (30°C, pH 7.0); Morganella morganii subsp. morganii [Power 2006]
- 0.023 s-1 for cefotaxime (T157A mutant, 30°C, pH 6.5); Aeromonas hydrophila [Bebrone 2008]
- 0.024 s-1 for cephaloridine (K224Q mutant, 30°C, pH 6.5); Aeromonas hydrophila [Bebrone 2008]
- 0.024 s-1 for Imipenem (D120A mutant, 30°C, pH 6.5); Aeromonas hydrophila [Bebrone 2008]
- 0.025 s-1 for Imipenem (D120T mutant, 30°C, pH 6.5); Aeromonas hydrophila [Bebrone 2008]
- 0.028 s-1 for Imipenem (at 40?C in 50 mM HEPES buffer (pH 6.8)); Klebsiella pneumoniae [Kontou 2007]
- 0.028 s-1 for nitrocefin (mutant D120S, pH 7.0, 25°C); Stenotrophomonas maltophilia [Garrity 2004]
- 0.03 s-1 for benzylpenicillin (above, K224Q mutant, 30°C, pH 6.5); Aeromonas hydrophila [Bebrone 2008]
- 0.03 s-1 for benzylpenicillin (above, V67D mutant, 30°C, pH 6.5); Aeromonas hydrophila [Bebrone 2008]
- 0.03 s-1 for benzylpenicillin (wild-type, 30°C, pH 6.5); Aeromonas hydrophila [Bebrone 2008]
- 0.03 s-1 for cephaloridine (N116H/N220G/K224Q mutant, 30°C, pH 6.5); Aeromonas hydrophila [Bebrone 2008]
- 0.03 s-1 for ertapenem (pH 7.5, 30°C); Pseudomonas aeruginosa [Borgianni 2011]
- 0.032 s-1 for cefotaxime (30°C, pH 7.0); Morganella morganii subsp. morganii [Power 2006]
- 0.032 s-1 for cefotaxime (in 20 mM phosphate buffer, (pH 7.0) at 30°C); Morganella morganii subsp. morganii [Power 2006]
- 0.032 s-1 for cefoxitin (pH 7.0, 25°C); Serratia fonticola [Fonseca 2011]
- 0.033 s-1 for ceftazidime (in 100 mM MES (pH 6.4)); Mycobacterium tuberculosis [Hugonnet 2007]
- 0.033 s-1 for Imipenem (30°C, pH 7.0, plasmid-encoded, pBC4e, beta-lactamase CMY-2); Escherichia coli [Bauvois 2005]
- 0.038 s-1 for cefoxitin (30°C, pH 7.0); Morganella morganii subsp. morganii [Power 2006]
- 0.038 s-1 for faropenem (pH 7.0, 30°C); Klebsiella pneumoniae [Docquier 2009]
- 0.04 s-1 for benzylpenicillin (mutant enzyme W154G, 25°C, pH 7, in presence of 1.1 mM sodium bicarbonate); plasmid pGEM-T-easy [Baurin 2009]
- 0.04 s-1 for ceftazidime (30°C, pH 7.0); Morganella morganii subsp. morganii [Power 2006]
- 0.04 s-1 for doripenem (in 50 mM phosphate buffer (pH 7.0), at 30°C); Escherichia coli [Ishii 2007]
- 0.042 s-1 for ceftriaxone (pH 7.0, 30°C); Aeromonas enteropelogenes [De Luca 2010]
- 0.042 s-1 for cefuroxime (pH 7.0, 30°C); Aeromonas enteropelogenes [De Luca 2010]
- 0.043 s-1 for cefoxitin (37°C, pH 7.0); Escherichia coli [Doi 2004]
- 0.044 s-1 for Oxacillin (30°C, pH 7.0, plasmid-encoded, pBC1e, beta-lactamase ACT-1); Escherichia coli [Bauvois 2005]
- 0.045 s-1 for cefotaxime (mutant AmpC-B2-S287N); Escherichia coli [Mammeri 2009]
- 0.05 s-1 for 3-([[2-benzyl-3-oxo-3-(benzylamino)propanoyl]oxy]methyl)benzoic acid (pH 7.5, 25°C); Enterobacter cloacae [Adediran 2010]
- 0.05 s-1 for cefamandole (beta-lactamase A); Staphylococcus aureus [Zygmunt 1992]
- 0.05 s-1 for cefamandole (beta-lactamase D); Staphylococcus aureus [Zygmunt 1992]
- 0.05 s-1 for cefotaxime (30°C, pH 7.0, plasmid-encoded, pBC1e, beta-lactamase ACT-1); Escherichia coli [Bauvois 2005]
- 0.05 s-1 for cefoxitin (30°C, pH 7.0, plasmid-encoded, pBC3e, beta-lactamase CMY-1); Escherichia coli [Bauvois 2005]
- 0.05 s-1 for cephaloridine (30°C, pH 7.0); Acinetobacter baumannii [Heritier 2005]
- 0.05 s-1 for meropenem (30°C, pH 7.0); Shewanella algae [Heritier 2004]
- 0.05 s-1 for meropenem (pH 7.5, 30°C); Pseudomonas aeruginosa [Borgianni 2011]
- 0.06 s-1 for ampicillin (30°C, pH 7.0); Acinetobacter baumannii, Morganella morganii subsp. morganii [Heritier 2005, Power 2006]
- 0.06 s-1 for ampicillin (in 20 mM phosphate buffer, (pH 7.0) at 30°C); Morganella morganii subsp. morganii [Power 2006]
- 0.06 s-1 for Imipenem (at 30°C in 100 mM sodium phosphate (pH 7)); Alkalihalobacillus clausii [Girlich 2007]
- 0.06 s-1 for Imipenem (mutant AmpC-A-S287N); Escherichia coli [Mammeri 2009]
- 0.06 s-1 for Imipenem (mutant AmpC-B2-S287N); Escherichia coli [Mammeri 2009]
- 0.06 s-1 for meropenem (30°C, pH 7.0); Acinetobacter baumannii [Heritier 2005]
- 0.06 s-1 for nitrocefin (pH 7.0, 25°C); Serratia fonticola [Fonseca 2011]
- 0.065 s-1 for ampicillin (30°C, pH 7.0); Morganella morganii subsp. morganii [Power 2006]
- 0.0667 s-1 for nitrocefin; Aeromonas sobria [Walsh 1996]
- 0.07 s-1 for ampicillin (mutant enzyme W154A, 25°C, pH 7, in presence of 1.1 mM sodium bicarbonate); plasmid pGEM-T-easy [Baurin 2009]
- 0.07 s-1 for cefotaxime (TEM-149 wild-type, pH 7.0, 25°C); Klebsiella aerogenes [Perilli 2008]
- 0.07 s-1 for cefotaxime (in 20 mM phosphate buffer, (pH 7.0) at 30°C); Morganella morganii subsp. morganii [Power 2006]
- 0.07 s-1 for ceftazidime (pH 7.2, 25°C); Achromobacter sp. sallbros1 [El Salabi 2012]
- 0.07 s-1 for Imipenem (30°C, pH 7.0); Morganella morganii subsp. morganii [Power 2006]
- 0.07 s-1 for Imipenem (in 20 mM phosphate buffer, (pH 7.0) at 30°C); Morganella morganii subsp. morganii [Power 2006]
- 0.07 s-1 for meropenem (pH 7.0, 30°C); Klebsiella pneumoniae [Docquier 2009]
- 0.079 s-1 for cephalexin (pH 8.0, 30°C, recombinant wild-type enzyme); Mycolicibacterium smegmatis [Bansal 2017]
- 0.08 s-1 for (6R,7S)-3-[(3-carboxy-4-nitro-phenyl)sulfanylmethyl]-8-oxo-7-[(2-thiophen-2-ylacetyl)amino]-5-thia-1-azabicyclo-[4.2.0]-oct-2-ene-2-carboxylic acid (D66W mutant, pH 7.4, room temperature); Escherichia coli [Leonard 2008]
- 0.08 s-1 for benzylpenicillin (V67I mutant, 30°C, pH 6.5); Aeromonas hydrophila [Bebrone 2008]
- 0.08 s-1 for benzylpenicillin (mutant enzyme W154A, 25°C, pH 7, in presence of 1.1 mM sodium bicarbonate); plasmid pGEM-T-easy [Baurin 2009]
- 0.08 s-1 for cefotaxime (mutant AmpC-A-S287N); Escherichia coli [Mammeri 2009]
- 0.08 s-1 for cefoxitin (mutant AmpC-B2-S287N); Escherichia coli [Mammeri 2009]
- 0.08 s-1 for nitrocefin (pH 7.5, 25°C, recombinant His-tagged mutant E162A); Klebsiella pneumoniae [Kumar 2018]
- 0.0833 s-1 for cefsulodin; Stenotrophomonas maltophilia [Crowder 1998]
- 0.084 s-1 for ceftazidime (37°C, pH 7.0); Escherichia coli [Doi 2004]
- 0.09 s-1 for cefotaxime (in 20 mM phosphate buffer, (pH 7.0) at 30°C); Morganella morganii subsp. morganii [Power 2006]
- 0.09 s-1 for ceftazidime (pH 7.2, 37°C, recombinant enzyme); Aliivibrio salmonicida [Kristiansen 2015]
- 0.09 s-1 for Imipenem (30°C, pH not specified in the publication); Acinetobacter bereziniae [Bonnin 2012]
- 0.09 s-1 for Imipenem (wild-type AmpC-B2); Escherichia coli [Mammeri 2009]
- 0.1 s-1 for aztreonam (above); Klebsiella pneumoniae [Mendonca 2008]
- 0.1 s-1 for benzylpenicillin (above, H196A mutant, 30°C, pH 6.5); Aeromonas hydrophila [Bebrone 2008]
- 0.1 s-1 for benzylpenicillin (in 100 mM Tris-H2SO4, 300 mM K2SO4 (pH 7.0), at 30°C); Achromobacter xylosoxidans [Doi 2008]
- 0.1 s-1 for biapenem (H118A mutant, 30°C, pH 6.5); Aeromonas hydrophila [Bebrone 2008]
- 0.1 s-1 for cefepime; Enterobacter cloacae [Gacar 2005]
- 0.1 s-1 for cefotaxime (wild-type AmpC-B2); Escherichia coli [Mammeri 2009]
- 0.1 s-1 for cefoxitin (mutant AmpC-A-S287N); Escherichia coli [Mammeri 2009]
- 0.1 s-1 for cefpirome (30°C, pH 7.0); Shewanella algae [Heritier 2004]
- 0.1 s-1 for cefuroxime (pH 7.2, 25°C); Achromobacter sp. sallbros1 [El Salabi 2012]
- 0.1 s-1 for cephalothin (beta-lactamase B); Staphylococcus aureus [Zygmunt 1992]
- 0.1 s-1 for cephalothin (beta-lactamase C); Staphylococcus aureus [Zygmunt 1992]
- 0.1 s-1 for cephalothin (mutant enzyme W154H, 25°C, pH 7, in presence of 1.1 mM sodium bicarbonate); plasmid pGEM-T-easy [Baurin 2009]
- 0.1 s-1 for Imipenem (30°C, pH 7.0); Shewanella algae, Pseudomonas aeruginosa, Acinetobacter baumannii, Burkholderia cenocepacia [Heritier 2004, Girlich 2004, Heritier 2005, Poirel 2009]
- 0.1 s-1 for Imipenem (wild-type AmpC-A); Escherichia coli [Mammeri 2009]
- 0.1 s-1 for ticarcillin (in 100 mM Tris-H2SO4, 300 mM K2SO4 (pH 7.0), at 30°C); Achromobacter xylosoxidans [Doi 2008]
- 0.11 s-1 for ceftazidime (pH 7.0, 30°C); Aeromonas enteropelogenes [De Luca 2010]
- 0.11 s-1 for cephaloridine (above, H196A mutant, 30°C, pH 6.5); Aeromonas hydrophila [Bebrone 2008]
- 0.11 s-1 for Imipenem (30°C, pH 7.0); Morganella morganii subsp. morganii [Power 2006]
- 0.11 s-1 for Imipenem (in 20 mM phosphate buffer, (pH 7.0) at 30°C); Morganella morganii subsp. morganii [Power 2006]
- 0.12 s-1 for cefuroxime (30°C, pH 7.0, plasmid-encoded, pBC1e, beta-lactamase ACT-1); Escherichia coli [Bauvois 2005]
- 0.121 s-1 for (6R,7R)-3-[(acetyloxy)methyl]-7-[hydroxy(phenylacetyl)amino]-8-oxo-5-thia-1-azabicyclo[4.2.0]oct-2-ene-2-carboxylate (pH and temperature not specified in the publication); Escherichia coli [Ganta 2009]
- 0.125 s-1 for nitrocefin (pH 7.5, 25°C, recombinant His-tagged mutant E164A); Klebsiella pneumoniae [Kumar 2018]
- 0.13 s-1 for benzylpenicillin (N116H/N220G/K224Q mutant, 30°C, pH 6.5); Aeromonas hydrophila [Bebrone 2008]
- 0.13 s-1 for benzylpenicillin (mutant enzyme W154G, 25°C, pH 7, in presence of 50 mM sodium bicarbonate); plasmid pGEM-T-easy [Baurin 2009]
- 0.13 s-1 for ertapenem (pH 7.0, 30°C); Klebsiella pneumoniae [Docquier 2009]
- 0.132 s-1 for ampicillin (mutant enzyme W154G, 25°C, pH 7, in presence of 50 mM sodium bicarbonate); plasmid pGEM-T-easy [Baurin 2009]
- 0.133 s-1 for ampicillin; Aeromonas sobria [Yang 1996]
- 0.15 s-1 for cephalothin (D66W mutant, pH 7.4, room temperature); Escherichia coli [Leonard 2008]
- 0.15 s-1 for cephalothin (mutant enzyme W154H, 25°C, pH 7, in presence of 50 mM sodium bicarbonate); plasmid pGEM-T-easy [Baurin 2009]
- 0.15 s-1 for moxalactam; Stenotrophomonas maltophilia [Crowder 1998]
- 0.167 s-1 for Imipenem (in 100 mM MES (pH 6.4)); Mycobacterium tuberculosis [Hugonnet 2007]
- 0.17 s-1 for (6R,7S)-3-[(3-carboxy-4-nitro-phenyl)sulfanylmethyl]-8-oxo-7-[(2-thiophen-2-ylacetyl)amino]-5-thia-1-azabicyclo-[4.2.0]-oct-2-ene-2-carboxylic acid (D66M mutant, pH 7.4, room temperature); Escherichia coli [Leonard 2008]
- 0.17 s-1 for ampicillin; Acinetobacter baylyi [Beceiro 2007]
- 0.17 s-1 for benzylpenicillin (mutant enzyme D120A, 1 mM Zn(NO3)2 added); Serratia marcescens [Yamaguchi 2005]
- 0.18 s-1 for nitrocefin (mutant D120C, pH 7.0, 25°C); Stenotrophomonas maltophilia [Garrity 2004]
- 0.18 s-1 for Oxacillin (30°C, pH 7.0, plasmid-encoded, pBC2e, beta-lactamase MIR-1); Escherichia coli [Bauvois 2005]
- 0.183 s-1 for cefotaxime; Escherichia coli [Vakulenko 1999]
- 0.19 s-1 for (6R,7S)-3-[(3-carboxy-4-nitro-phenyl)sulfanylmethyl]-8-oxo-7-[(2-thiophen-2-ylacetyl)amino]-5-thia-1-azabicyclo-[4.2.0]-oct-2-ene-2-carboxylic acid (D66A mutant, pH 7.4, room temperature); Escherichia coli [Leonard 2008]
- 0.2 s-1 for benzylpenicillin (30°C, pH 7.0); Acinetobacter baumannii [Heritier 2005]
- 0.2 s-1 for cefotaxime (wild-type AmpC-A); Escherichia coli [Mammeri 2009]
- 0.2 s-1 for ceftazidime; Enterobacter cloacae, Mycobacterium tuberculosis [Gacar 2005, Wang 2006]
- 0.2 s-1 for ceftazidime (at 30°C); Mycobacterium tuberculosis [Wang 2006]
- 0.2 s-1 for ceftazidime (mutant AmpC-A-S287N); Escherichia coli [Mammeri 2009]
- 0.2 s-1 for cephalosporin C; Bacillus cereus [Thornewell 1992]
- 0.2 s-1 for cephalothin (30°C, pH not specified in the publication); Acinetobacter bereziniae [Bonnin 2012]
- 0.2 s-1 for cephalotin (30°C, pH 7.0); Pseudomonas aeruginosa [Girlich 2004]
- 0.2 s-1 for Cloxacillin (mutant enzyme W154A, 25°C, pH 7, in presence of 1.1 mM sodium bicarbonate); plasmid pGEM-T-easy [Baurin 2009]
- 0.2 s-1 for nitrocefin (N116H/N220G/K224Q mutant, 30°C, pH 6.5); Aeromonas hydrophila [Bebrone 2008]
- 0.2 s-1 for Oxacillin (30°C, pH 7.0); Acinetobacter baumannii [Heritier 2005]
- 0.2 s-1 for piperacillin (30°C, pH 7.0); Acinetobacter baumannii [Heritier 2005]
- 0.21 s-1 for cefoperazone (pH 7.5, 25°C, recombinant His-tagged mutant E162A); Klebsiella pneumoniae [Kumar 2018]
- 0.21 s-1 for Oxacillin (at 30°C in 50mM sodium phosphate buffer (pH 7.0)); Pseudomonas fluorescens [Michaux 2008]
- 0.22 s-1 for cefoperazone (in 0.01 M phosphate buffer (pH 7.0), at 25°C); Kluyvera ascorbata [Rodriguez 2007]
- 0.22 s-1 for cephaloridine (mutant enzyme D120E); Serratia marcescens [Yamaguchi 2005]
- 0.23 s-1 for cefoxitin (30°C, pH 7.0, plasmid-encoded, pBC4e, beta-lactamase CMY-2); Escherichia coli [Bauvois 2005]
- 0.23 s-1 for cephaloridine (mutant enzyme D120A); Serratia marcescens [Yamaguchi 2005]
- 0.24 s-1 for aztreonam (in 0.01 M phosphate buffer (pH 7.0), at 25°C); Kluyvera ascorbata [Rodriguez 2007]
- 0.25 s-1 for (6R,7S)-3-[(3-carboxy-4-nitro-phenyl)sulfanylmethyl]-8-oxo-7-[(2-thiophen-2-ylacetyl)amino]-5-thia-1-azabicyclo-[4.2.0]-oct-2-ene-2-carboxylic acid (D66Y mutant, pH 7.4, room temperature); Escherichia coli [Leonard 2008]
- 0.25 s-1 for 3-([3-dibenzylamino-3-oxopropanoyl]oxy)benzoic acid (pH 7.5, 25°C); Enterobacter cloacae [Adediran 2010]
- 0.25 s-1 for cefazolin (pH 7.0, 30°C); Aeromonas enteropelogenes [De Luca 2010]
- 0.25 s-1 for cefepime (mutant AmpC-B2-S287N); Escherichia coli [Mammeri 2009]
- 0.25 s-1 for cephapirin (beta-lactamase D); Staphylococcus aureus [Zygmunt 1992]
- 0.25 s-1 for Oxacillin (mutant enzyme W154A, 25°C, pH 7, in presence of 1.1 mM sodium bicarbonate); plasmid pGEM-T-easy [Baurin 2009]
- 0.26 s-1 for biapenem (N116H/N220G/K224Q mutant, 30°C, pH 6.5); Aeromonas hydrophila [Bebrone 2008]
- 0.27 s-1 for cefoxitin (pH 7.2, 37°C, recombinant enzyme); Aliivibrio salmonicida [Kristiansen 2015]
- 0.27 s-1 for cephalothin (D66A mutant, pH 7.4, room temperature); Escherichia coli [Leonard 2008]
- 0.27 s-1 for nitrocefin (mutant enzyme D120A); Serratia marcescens [Yamaguchi 2005]
- 0.28 s-1 for cefaclor (mutant D120S, pH 7.0, 25°C); Stenotrophomonas maltophilia [Garrity 2004]
- 0.28 s-1 for cefuroxime (P99 beta-lactamase); Enterobacter cloacae [Kumar 2004]
- 0.28 s-1 for cefuroxime (pH 7.5, 25°C, strain P99); Enterobacter cloacae [Kumar 2004]
- 0.28 s-1 for cephalothin (D66Y mutant, pH 7.4, room temperature); Escherichia coli [Leonard 2008]
- 0.28 s-1 for cephalothin (wild-type enzyme); Burkholderia pseudomallei [Keith 2005]
- 0.29 s-1 for meropenem (mutant D120C, pH 7.0, 25°C); Stenotrophomonas maltophilia [Garrity 2004]
- 0.3 s-1 for aztreonam (kcat less than 0.3/sec at 30°C in 100 mM sodium phosphate (pH 7)); Alkalihalobacillus clausii [Girlich 2007]
- 0.3 s-1 for biapenem (mutant D120C, pH 7.0, 25°C); Stenotrophomonas maltophilia [Garrity 2004]
- 0.3 s-1 for cefaclor (mutant D120C, pH 7.0, 25°C); Stenotrophomonas maltophilia [Garrity 2004]
- 0.3 s-1 for cefamandole (beta-lactamase C); Staphylococcus aureus [Zygmunt 1992]
- 0.3 s-1 for cefotaxime (30°C, pH 7.0); Yersinia ruckeri [Mammeri 2006]
- 0.3 s-1 for cefotaxime (N116H/N220G mutant, 30°C, pH 6.5); Aeromonas hydrophila [Bebrone 2008]
- 0.3 s-1 for cefoxitin (30°C, pH 7.0); Yersinia ruckeri [Mammeri 2006]
- 0.3 s-1 for cefoxitin (pH 7.2, 25°C); Achromobacter sp. sallbros1 [El Salabi 2012]
- 0.3 s-1 for cefoxitin (wild-type AmpC-A); Escherichia coli [Mammeri 2009]
- 0.3 s-1 for ceftaxidime (at 30°C in 100 mM sodium phosphate buffer, pH 7.0); Klebsiella pneumoniae [Bae 2007]
- 0.3 s-1 for ceftazidime (wild-type AmpC-B2); Escherichia coli [Mammeri 2009]
- 0.3 s-1 for temocillin (pH 7.0, 30°C); Klebsiella pneumoniae [Docquier 2009]
- 0.3 s-1 for ticarcillin (30°C, pH 7.0); Acinetobacter baumannii [Heritier 2005]
- 0.31 s-1 for cefotaxime (D66M mutant, pH 7.4, room temperature); Escherichia coli [Leonard 2008]
- 0.31 s-1 for cephalothin (mutant D120C, pH 7.0, 25°C); Stenotrophomonas maltophilia [Garrity 2004]
- 0.32 s-1 for (6R,7R)-3-[(acetyloxy)methyl]-7-[formyl(hydroxy)amino]-8-oxo-5-thia-1-azabicyclo[4.2.0]oct-2-ene-2-carboxylate (pH and temperature not specified in the publication); Enterobacter cloacae [Ganta 2009]
- 0.32 s-1 for penicillin G (mutant E166C, carrying 6-bromoacetyl-2-dimethylaminonaphthalene label, pH 7.0, 22°C); Bacillus licheniformis [Wong 2011]
- 0.33 s-1 for 3-([3-[benzyl(methyl)amino]-3-oxopropanoyl]oxy)benzoic acid (pH 7.5, 25°C); Enterobacter cloacae [Adediran 2010]
- 0.333 s-1 for cefepime; Stenotrophomonas maltophilia [Crowder 1998]
- 0.34 s-1 for cefoxitin (mutant D120S, pH 7.0, 25°C); Stenotrophomonas maltophilia [Garrity 2004]
- 0.35 s-1 for cefamandole (beta-lactamase B); Staphylococcus aureus [Zygmunt 1992]
- 0.35 s-1 for cefepime (pH 7.5, 30°C); Pseudomonas aeruginosa [Borgianni 2011]
- 0.36 s-1 for Imipenem (mutant D120C, pH 7.0, 25°C); Stenotrophomonas maltophilia [Garrity 2004]

References:
[Vakulenko 1999] Vakulenko, S.B.; Taibi-Tronche, P.; Toth, M.; Massova, I.; Lerner, S.A.; Mobashery, S. Effects on substrate profile by mutational substitutions at position 164 and 179 of the class A TEMpUC19beta-lactamase from Escherichia coli (1999), J. Biol. Chem., 274, 23052-23060.
[Crowder 1998] Crowder, M.W.; Walsh, T.R.; Banovic, L.; Pettit, M.; Spencer, J. Overexpression, purification, and characterization of the cloned metallo-beta-lactamase L1 from Stenotrophomonas maltophilia (1998), Antimicrob. Agents Chemother., 42, 921-926.
[Yang 1996] Yang, A.; Bush, K. Biochemical characterization of the carbapenem-hydrolyzing beta-lactamse AsbM1 from Aeromonas sobria AER 14M; a member of a novel subgroup of metallo-beta-lactamases (1996), FEMS Microbiol. Lett., 137, 193-200.
[Walsh 1996] Walsh, T.R.; Gamblin, S.; Emery, D.; McGowan, A.P.; Bennett, P.M. Enzyme kinetics and biochemical analysis of ImiS, the metallo-beta-lactamase from Aeromonas sobria 163a (1996), J. Antimicrob. Chemother., 37, 423-431.
[Thornewell 1992] Thornewell, J.; Waley, G. Site-directed mutagenesis and substrate-induced inactivation of beta-lactamase I (1992), Biochem. J., 288, 1045-1051.
[Zygmunt 1992] Zygmunt, D.J.; Stratton, C.W.; Kernodle, D.S. Characterization of four beta-lactamases produced by Straphylococcus aureus (1992), Antimicrob. Agents Chemother., 36, 440-445.
[Kumar 2004] Kumar, S.; Adediran, S.A.; Nukaga, M.; Pratt, R.F. Kinetics of turnover of cefotaxime by the Enterobacter cloacae P99 and GCl beta-lactamases: two free enzyme forms of the P99 beta-lactamase detected by a combination of pre- and post-steady state kinetics (2004), Biochemistry, 43, 2664-2672.
[Garrity 2004] Garrity, J.D.; Carenbauer, A.L.; Herron, L.R.; Crowder, M.W. Metal binding Asp-120 in metallo-beta-lactamase L1 from Stenotrophomonas maltophilia plays a crucial role in catalysis (2004), J. Biol. Chem., 279, 920-927.
[Heritier 2004] Heritier, C.; Poirel, L.; Nordmann, P. Genetic and biochemical characterization of a chromosome-encoded carbapenem-hydrolyzing ambler class D beta-lactamase from Shewanella algae (2004), Antimicrob. Agents Chemother., 48, 1670-1675.
[Girlich 2004] Girlich, D.; Naas, T.; Nordmann, P. Biochemical characterization of the naturally occurring oxacillinase OXA-50 of Pseudomonas aeruginosa (2004), Antimicrob. Agents Chemother., 48, 2043-2048.
[Doi 2004] Doi, Y.; Wachino, J.; Ishiguro, M.; Kurokawa, H.; Yamane, K.; Shibata, N.; Shibayama, K.; Yokoyama, K.; Kato, H.; Yagi, T.; Arakawa, Y. Inhibitor-sensitive AmpC beta-lactamase variant produced by an Escherichia coli clinical isolate resistant to oxyiminocephalosporins and cephamycins (2004), Antimicrob. Agents Chemother., 48, 2652-2658.
[Munday 2004] Munday, C.J.; Boyd, D.A.; Brenwald, N.; Miller, M.; Andrews, J.M.; Wise, R.; Mulvey, M.R.; Hawkey, P.M. Molecular and kinetic comparison of the novel extended-spectrum beta-lactamases CTX-M-25 and CTX-M-26 (2004), Antimicrob. Agents Chemother., 48, 4829-4834.
[Keith 2005] Keith, K.E.; Oyston, P.C.; Crossett, B.; Fairweather, N.F.; Titball, R.W.; Walsh, T.R.; Brown, K.A. Functional characterization of OXA-57, a class D beta-lactamase from Burkholderia pseudomallei (2005), Antimicrob. Agents Chemother., 49, 1639-1641.
[Heritier 2005] Heritier, C.; Poirel, L.; Fournier, P.E.; Claverie, J.M.; Raoult, D.; Nordmann, P. Characterization of the naturally occurring oxacillinase of Acinetobacter baumannii (2005), Antimicrob. Agents Chemother., 49, 4174-4179.
[Bauvois 2005] Bauvois, C.; Ibuka, A.S.; Celso, A.; Alba, J.; Ishii, Y.; Frere, J.M.; Galleni, M. Kinetic properties of four plasmid-mediated AmpC beta-lactamases (2005), Antimicrob. Agents Chemother., 49, 4240-4246.
[Gacar 2005] Gacar, G.G.; Midilli, K.; Kolayli, F.; Ergen, K.; Gundes, S.; Hosoglu, S.; Karadenizli, A.; Vahaboglu, H. Genetic and enzymatic properties of metallo-beta-lactamase VIM-5 from a clinical isolate of Enterobacter cloacae (2005), Antimicrob. Agents Chemother., 49, 4400-4403.
[Wang 2006] Wang, F.; Cassidy, C.; Sacchettini, J.C. Crystal structure and activity studies of the Mycobacterium tuberculosis beta-lactamase reveal its critical role in resistance to beta-lactam antibiotics (2006), Antimicrob. Agents Chemother., 50, 2762-2771.
[Power 2006] Power, P.; Galleni, M.; Ayala, J.A.; Gutkind, G. Biochemical and molecular characterization of three new variants of AmpC beta-lactamases from Morganella morganii (2006), Antimicrob. Agents Chemother., 50, 962-967.
[Mammeri 2006] Mammeri, H.; Poirel, L.; Nazik, H.; Nordmann, P. Cloning and functional characterization of the ambler class C beta-lactamase of Yersinia ruckeri (2006), FEMS Microbiol. Lett., 257, 57-62.
[Yamaguchi 2005] Yamaguchi, Y.; Kuroki, T.; Yasuzawa, H.; Higashi, T.; Jin, W.; Kawanami, A.; Yamagata, Y.; Arakawa, Y.; Goto, M.; Kurosaki, H. Probing the role of Asp-120(81) of metallo-beta-lactamase (IMP-1) by site-directed mutagenesis, kinetic studies, and X-ray crystallography (2005), J. Biol. Chem., 280, 20824-20832.
[Girlich 2007] Girlich, D. ; Leclercq, R. ; Naas, T.; Nordmanni, P. Molecular and biochemical characterization of the chromosome-encoded class A beta-lactamase BCL-1 from Bacillus clausii (2007), Antimicrob. Agents Chemother., 51, 4009-4014.
[Doi 2008] Doi, Y.; Poirel, L.; Paterson, D.L.; Nordmann, P. Characterization of a naturally occurring class D beta-lactamase from Achromobacter xylosoxidans (2008), Antimicrob. Agents Chemother., 52, 1952-1956.
[Hugonnet 2007] Hugonnet, J.E.; Blanchard, J.S. Irreversible inhibition of the Mycobacterium tuberculosis beta-lactamase by clavulanate (2007), Biochemistry, 46, 11998-12004.
[Kontou 2007] Kontou, M.; Pournaras, S.; Kristo, I.; Ikonomidis, A.; Maniatis, A.N.; Stathopoulos, C. Molecular cloning and biochemical characterization of VIM-12, a novel hybrid VIM-1/VIM-2 metallo-beta-lactamase from a Klebsiella pneumoniae clinical isolate, reveal atypical substrate specificity (2007), Biochemistry, 46, 13170-13178.
[Bae 2007] Bae, I.K.; Lee, Y-N.; Jeong, S.H.; Hong, S.G.; Lee, J.H.; Lee, S.H.; Kim, H.J.; Youn, H. Genetic and biochemical characterization of GES-5, an extended-spectrum class A beta-lactamase from Klebsiella pneumoniae (2007), Diagn. Microbiol. Infect. Dis., 58, 465-468.
[Michaux 2008] Michaux, C.; Massant, J.; Kerff, F.; Frere, J.M.; Docquier, J.D.; Vandenberghe, I.; Samyn, B.; Pierrard, A.; Feller, G.; Charlier, P.; Van Beeumen, J.; Wouters, J. Crystal structure of a cold-adapted class C beta-lactamase (2008), FEBS J., 275, 1687-1697.
[Ishii 2007] Ishii, Y.; Galleni, M.; Ma, L.; Frere, J.-M.; Yamaguchi, K. Biochemical characterisation of the CTX-M-14 beta-lactamase (2007), Int. J. Antimicrob. Agents, 29, 159-164.
[Rodriguez 2007] Rodriguez, M.M.; Power, P.; Bauvois, C.; Di Conza, J.; Ayala, J.A.; Galleni, M.; Gutkind, G. Characterisation of KLUA-9, a beta-lactamase from extended-spectrum cephalosporin-susceptible Kluyvera ascorbata, and genetic organisation of blaKLUA-9 (2007), Int. J. Antimicrob. Agents, 29, 332-337.
[Beceiro 2007] Beceiro, A.; Perez-Llarena, F.-J.; Perez, A.; Tomas, M.; Fernandez, A.; Mallo, S.; Villanueva, R.; Bou, G. Molecular characterization of the gene encoding a new AmpC beta-lactamase in Acinetobacter baylyi (2007), J. Antimicrob. Chemother., 59, 996-1000.
[Mendonca 2008] Mendonca, N.; Manageiro, V.; Bonnet, R.; Canica, M. Biochemical characterization of SHV-55, an extended-spectrum class a beta -lactamase from Klebsiella pneumoniae (2008), Antimicrob. Agents Chemother., 52, 1897-1898.
[Stoczko 2008] Stoczko, M.; Frere, J.; Rossolini, G.M.; Docquier, J. Functional diversity among metallo-beta -lactamases: characterization of the CAR-1 enzyme of Erwinia carotovora (2008), Antimicrob. Agents Chemother., 52, 2473-2479.
[Perilli 2008] Perilli, M.; Celenza, G.; De Santis, F.; Pellegrini, C.; Forcella, C.; Rossolini, G.M.; Stefani, S.; Amicosante, G. E240V substitution increases catalytic efficiency toward ceftazidime in a new natural TEM-type extended-spectrum beta -lactamase, TEM-149, from Enterobacter aerogenes and Serratia marcescens clinical isolates (2008), Antimicrob. Agents Chemother., 52, 915-919.
[Mammeri 2009] Mammeri, H.; Galleni, M.; Nordmann, P. Role of the Ser-287-Asn replacement in the hydrolysis spectrum extension of AmpC beta -lactamases in Escherichia coli (2009), Antimicrob. Agents Chemother., 53, 323-326.
[Poirel 2009] Poirel, L.; Rodriguez-Martinez, J.; Plesiat, P.; Nordmann, P. Naturally occurring class A beta -lactamases from the Burkholderia cepacia complex (2009), Antimicrob. Agents Chemother., 53, 876-882.
[Leonard 2008] Leonard, D.A.; Hujer, A.M.; Smith, B.A.; Schneider, K.D.; Bethel, C.R.; Hujer, K.M.; Bonomo, R.A. The role of OXA-1 beta -lactamase Asp66 in the stabilization of the active-site carbamate group and in substrate turnover (2008), Biochem. J., 410, 455-462.
[Bebrone 2008] Bebrone, C.; Anne, C.; Kerff, F.; Garau, G.; De Vriendt, K.; Lantin, R.; Devreese, B.; Van Beeumen, J.; Dideberg, O.; Frere, J.; Galleni, M. Mutational analysis of the zinc- and substrate-binding sites in the CphA metallo-beta -lactamase from Aeromonas hydrophila (2008), Biochem. J., 414, 151-159.
[De Luca 2010] De Luca, F.; Giraud-Morin, C.; Rossolini, G.M.; Docquier, J.D.; Fosse, T. Genetic and biochemical characterization of TRU-1, the endogenous class C beta-lactamase from Aeromonas enteropelogenes (2010), Antimicrob. Agents Chemother., 54, 1547-1554.
[Baurin 2009] Baurin, S.; Vercheval, L.; Bouillenne, F.; Falzone, C.; Brans, A.; Jacquamet, L.; Ferrer, J.L.; Sauvage, E.; Dehareng, D.; Frere, J.M.; Charlier, P.; Galleni, M.; Kerff, F. Critical role of tryptophan 154 for the activity and stability of class D beta-lactamases (2009), Biochemistry, 48, 11252-11263.
[Ganta 2009] Ganta, S.R.; Perumal, S.; Pagadala, S.R.; Samuelsen, O.; Spencer, J.; Pratt, R.F.; Buynak, J.D. Approaches to the simultaneous inactivation of metallo- and serine-beta-lactamases (2009), Bioorg. Med. Chem. Lett., 19, 1618-1622.
[Docquier 2009] Docquier, J.D.; Calderone, V.; De Luca, F.; Benvenuti, M.; Giuliani, F.; Bellucci, L.; Tafi, A.; Nordmann, P.; Botta, M.; Rossolini, G.M.; Mangani, S. Crystal structure of the OXA-48 beta-lactamase reveals mechanistic diversity among class D carbapenemases (2009), Chem. Biol., 16, 540-547.
[Borgianni 2011] Borgianni, L.; Prandi, S.; Salden, L.; Santella, G.; Hanson, N.D.; Rossolini, G.M.; Docquier, J.D. Genetic context and biochemical characterization of the IMP-18 metallo-beta-lactamase identified in a Pseudomonas aeruginosa isolate from the United States (2011), Antimicrob. Agents Chemother., 55, 140-145.
[Fonseca 2011] Fonseca, F.; Arthur, C.J.; Bromley, E.H.; Samyn, B.; Moerman, P.; Saavedra, M.J.; Correia, A.; Spencer, J. Biochemical characterization of Sfh-I, a subclass B2 metallo-beta-lactamase from Serratia fonticola UTAD54 (2011), Antimicrob. Agents Chemother., 55, 5392-5395.
[El Salabi 2012] El Salabi, A.; Borra, P.S.; Toleman, M.A.; Samuelsen, O.; Walsh, T.R. Genetic and biochemical characterization of a novel metallo-beta-lactamase, TMB-1, from an Achromobacter xylosoxidans strain isolated in Tripoli, Libya (2012), Antimicrob. Agents Chemother., 56, 2241-2245.
[Bonnin 2012] Bonnin, R.A.; Ocampo-Sosa, A.A.; Poirel, L.; Guet-Revillet, H.; Nordmann, P. Biochemical and genetic characterization of carbapenem-hydrolyzing beta-lactamase OXA-229 from Acinetobacter bereziniae (2012), Antimicrob. Agents Chemother., 56, 3923-3927.
[Adediran 2010] Adediran, S.; Cabaret, D.; Lohier, J.; Wakselman, M.; Pratt, R. Substituted aryl malonamates as new serine beta-lactamase substrates: structure-activity studies (2010), Bioorg. Med. Chem., 18, 282-291.
[Wong 2011] Wong, W.T.; Chan, K.C.; So, P.K.; Yap, H.K.; Chung, W.H.; Leung, Y.C.; Wong, K.Y.; Zhao, Y. Increased structural flexibility at the active site of a fluorophore-conjugated beta-lactamase distinctively impacts its binding toward diverse cephalosporin antibiotics (2011), J. Biol. Chem., 286, 31771-31780.
[Hazra 2014] Hazra, S.; Xu, H.; Blanchard, J.S. Tebipenem, a new carbapenem antibiotic, is a slow substrate that inhibits the beta-lactamase from Mycobacterium tuberculosis (2014), Biochemistry, 53, 3671-3678.
[Kristiansen 2015] Kristiansen, A.; Grgic, M.; Altermark, B.; Leiros, I. Properties and distribution of a metallo-beta-lactamase (ALI-1) from the fish pathogen Aliivibrio salmonicida LFI1238 (2015), J. Antimicrob. Chemother., 70, 766-772.
[Kumar 2018] Kumar, G.; Biswal, S.; Nathan, S.; Ghosh, A.S. Glutamate residues at positions 162 and 164 influence the beta-lactamase activity of SHV-14 obtained from Klebsiella pneumoniae (2018), FEMS Microbiol. Lett., 365, fnx259 .
[Bansal 2017] Bansal, A.; Kar, D.; Pandey, S.D.; Matcha, A.; Kumar, N.G.; Nathan, S.; Ghosh, A.S. A tyrosine residue along with a glutamic acid of the omega-like loop governs the beta-lactamase activity of MSMEG_4455 in Mycobacterium smegmatis (2017), Protein J., 36, 220-227 .